Caption: Tryptophan, an essential amino acid, can be metabolised by both the kynurenine and serotonin pathways. Pro-inflammatory cytokines released in response to Mycobacterium tuberculosis infection stimulate IDO-1, and preferential activation of the kynurenine-tryptophan pathway. Accumulation of quinolinic acid results in increased NMDA receptor activation, associated excitotoxic neuronal injury and stroke. Abbreviations: IFN-γ – interferon gamma; IL-6 – interleukin-6; TNF-α – tumour necrosis factor alpha; IDO-1 - indoleamine 2,3-dioxygenase; TPH – tryptophan hydroxylase; 5-HTP – 5-hydroxytryptophanCreated in BioRender. Lamb, G. (2026) https://BioRender.com/ref9bxc
Paper: Ischaemia in tuberculous meningitis: Update on pathophysiology, clinical predictors and management. Georgia Lamb, et al. Curr Opin Infect Dis. 2026 Jun 01;39(3). PMC7619132, F1
Pathway figure: Tryptophan pathway in Tuberculous Meningitis
